Pathway figure: Bone Morphogenetic Protein 9 Regulates Early Lymphatic-Specified Endothelial Cell Expansion during Mouse Embryonic Stem Cell Differentiation
Paper: Bone Morphogenetic Protein 9 Regulates Early Lymphatic-Specified Endothelial Cell Expansion during Mouse Embryonic Stem Cell Differentiation. Mariela Subileau, et al. Stem Cell Reports. 2019 Jan 8;12(1):98-111. PMC6335586, F7
Automatic matches of the figure's words to Homo sapiens gene names (unchecked): GDF2, ACVRL1, ALK, SLPI, ACVR1, KDR, NFATC1, VEGFA

Caption: Hypothetical Model for BMP9 Regulation of ESC-Derived Vascular Precursor Differentiation in Co-culture with Murine OP9 Stromal CellsLow BMP9 concentrations induce the formation of LYVE-1+ early lymphatic-specified endothelial cells through ALK1 activation. BMP9 was observed to directly activate FLK-1+ vascular precursors and earlier stages of vascular committed cells through mobilization of the NFATc1 signaling pathway. Moreover, an increase in the proliferation of the LYVE-1-positive cell population was found to largely contribute to its expansion. At higher doses, BMP9 could, in addition to ALK1, also activate ALK2 present on OP9 stromal cells. This leads to a significant rise in the secretion of VEGF-A by OP9 cells, with as a resultant effect an increase in LYVE-1− endothelial cell population at the expense of the LYVE-1+ early lymphatic-specified endothelial cell formation.
